72 kDa type IV collagenase (gene MMP2, UniProt Q9GLE5, BMDBP00819)

Organism: Bos taurus
Type: enzyme
EC: 3.4.24.24
General function: Involved in calcium ion binding
Specific function: Ubiquitinous metalloproteinase that is involved in diverse functions such as remodeling of the vasculature, angiogenesis, tissue repair, tumor invasion, inflammation, and atherosclerotic plaque rupture. As well as degrading extracellular matrix proteins, can also act on several nonmatrix proteins such as big endothelial 1 and beta-type CGRP promoting vasoconstriction. Also cleaves KISS at a Gly-|-Leu bond. Appears to have a role in myocardial cell death pathways. Contributes to myocardial oxidative stress by regulating the activity of GSK3beta. Cleaves GSK3beta in vitro. Involved in the formation of the fibrovascular tissues (By similarity).; FUNCTION: PEX, the C-terminal non-catalytic fragment of MMP2, posseses anti-angiogenic and anti-tumor properties and inhibits cell migration and cell adhesion to FGF2 and vitronectin. Ligand for integrin alpha-v/beta-3 on the surface of blood vessels (By similarity).

Pathways:
GnRH Signaling Pathway (SMP0120925)

Associated metabolites:
L-Cysteine